Nfix mouse PMID:33004674
Organism: Mus musculus
Type: Gene Ontology causal activity model
Gene products: Nfia, Nfib, Nfix

Activities:
1. activity of Nfia [mutant phenotype: PMID 33004674]
   is causally upstream of or within glial cell proliferation [mutant phenotype: PMID 33004674]; generation of neurons [mutant phenotype: PMID 33004674]

2. activity of Nfix [mutant phenotype: PMID 33004674]
   is causally upstream of or within cell quiescence [mutant phenotype: PMID 33004674]

3. activity of Nfix [mutant phenotype: PMID 33004674]
   is causally upstream of or within neurogenesis [mutant phenotype: PMID 33004674]

4. activity of Nfix [mutant phenotype: PMID 33004674]
   is causally upstream of or within glial cell proliferation [mutant phenotype: PMID 33004674]

5. activity of Nfix [mutant phenotype: PMID 33004674]
   is causally upstream of or within response to wounding [mutant phenotype: PMID 33004674]

6. activity of Nfix [mutant phenotype: PMID 33004674]
   is causally upstream of or within generation of neurons [mutant phenotype: PMID 33004674]

7. activity of Nfia [mutant phenotype: PMID 33004674]
   is causally upstream of or within response to wounding [mutant phenotype: PMID 33004674]

8. activity of Nfia [mutant phenotype: PMID 33004674]
   is causally upstream of or within cell quiescence [mutant phenotype: PMID 33004674]

9. activity of Nfib [mutant phenotype: PMID 33004674]
   is causally upstream of or within response to wounding [mutant phenotype: PMID 33004674]

10. activity of Nfib [mutant phenotype: PMID 33004674]
   is causally upstream of or within generation of neurons [mutant phenotype: PMID 33004674]

11. activity of Nfib [mutant phenotype: PMID 33004674]
   is causally upstream of or within glial cell proliferation [mutant phenotype: PMID 33004674]

12. activity of Nfib [mutant phenotype: PMID 33004674]
   is causally upstream of or within cell quiescence [mutant phenotype: PMID 33004674]